3'-Phosphoadenylylselenate (cpd03395) in ModelSEED biochemistry

formula C10H11N5O13P2Se, charge -4, mass 551.0; SMILES Nc1ncnc2c1ncn2[C@@H]1O[C@H](COP(=O)([O-])O[Se](=O)(=O)[O-])[C@@H](OP(=O)([O-])[O-])[C@H]1O; InChIKey AZRLZPIFEZUZLW-KQYNXXCUSA-J

Synonyms: 3'-Phosphoadenosine-5'-phosphoselanate; 3'-Phosphoadenosine-5'-phosphoselenate

KEGG C05696; BiGG 3padsel

Formed in:
- ATP + Adenylylselenate <=> ADP + H+ + 3'-Phosphoadenylylselenate (rxn03372, EC 2.7.1.25)
- 3'-Phosphoadenylylselenate [inside] <=> 3'-Phosphoadenylylselenate [outside] (rxn32957)
Consumed in:
- NADPH + 3'-Phosphoadenylylselenate <=> NADP + Selenite + 3',5'-Adenosine 5'-diphosphate (rxn06819)
- NADPH + 3'-Phosphoadenylylselenate => NADP + Adenosine 3-5-bisphosphate + H+ + Selenite (rxn11637)